KRAS: pathway-derived functional interactions
Reactome functional interaction network. Organism: Homo sapiens.

- KRAS acts on [activation, catalysis, inhibition, same complex, shared input] RASA1.
- KRAS acts on [activation, catalysis, same complex, shared input] RALGDS.
- KRAS acts on [activation, same reaction] YWHAZ.
- KRAS acts on [activation] BRD2, CBFB, EP300, PIM1, RAC1, RHOA, RIN1, RUNX3, SFN, TRPV1, YWHAE, YWHAG, YWHAH, YWHAQ.
- KRAS acts on [catalysis, inhibition, same complex, same reaction, shared input] KSR1.
- KRAS acts on [catalysis, same complex, shared input] PIK3CB.
- KRAS acts on [catalysis, shared input] RPS27A, UBA52, UBB, UBC.
- KRAS acts on [catalysis] MAP3K4, PIK3C3, PIK3CD, RALA, RALB, RGL2.
- KRAS acts on and is acted on by [activation, catalysis, same complex, same reaction, shared input] BRAF.
- KRAS acts on and is acted on by [activation, catalysis, same complex, shared input] RAF1, YWHAB.
- KRAS acts on and is acted on by [catalysis, same complex, shared input] ARAF.
- KRAS acts on and is acted on by [catalysis, shared input] HRAS, NRAS.
- KRAS inhibits (-) [inhibition, same complex, same reaction] CALM3.
- KRAS inhibits (-) [inhibition] AGK, AKAP9, FAM131B, KIAA1549, PAPSS1, SND1, TRIM24.
- KRAS inhibits (-) and is acted on by [catalysis, inhibition] CAMK2A.
- KRAS is acted on by [activation, catalysis, inhibition, same complex, shared input] MAPK1.
- KRAS is acted on by [activation, catalysis, same reaction] SRC.
- KRAS is acted on by [activation, catalysis] BDNF, CSF2, CSF2RA, CSF2RB, EGF, EGFR, ERBB2, ERBB3, FGF1, FGF10, FGF16, FGF17, FGF18, FGF19, FGF2, FGF20, FGF22, FGF23, FGF3, FGF4, FGF5, FGF6, FGF7, FGF8, FGF9, FGFR1, FGFR2, FGFR3, FGFR4, FRS2, FRS3, GRB2, IL2, IL2RA, IL2RB, IL2RG, JAK1, JAK2, JAK3, KL, KLB, NRG1, NTF4, NTRK2, PDGFB, PDGFRB, PTPN11, RASGRF1, RASGRP1, SHC1, SOS1.
- KRAS is acted on by [activation] CD209, EFNB1, EFNB2, EFNB3, EPHB2, GAB1, GNAI1, GNAI3, LCK, MAP3K11, NTF3, NTRK3, PHB1, SOCS3.
- KRAS is acted on by [catalysis, inhibition, same complex, shared input] MAP2K1, MAP2K2, MAPK3.
- KRAS is acted on by [catalysis] ACTN2, ANGPT1, AREG, ARTN, BTC, CAMK2B, CDC37, CRKL, CSF1, CSF1R, CSF3, CSF3R, DLG1, DLG2, DLG3, DLG4, EPGN, EPO, EPOR, ERBB4, EREG, ERLIN2, ETV6, FLT3, FLT3LG, FYN, GDNF, GFRA1, GFRA2, GFRA3, GFRA4, GOLGA7, GOLGB1, GRIN1, GRIN2B, HBEGF, HCK, HGF, HSP90AA1, IL3, IL34, IL3RA, IL5, IL5RA, IRS1, IRS2, KIT, KITLG, LAT, LRRC7, LYN, MET, NCAM1, NEFL, NRG2, NRG4, NRTN, PAK1, PAK2, PAK3, PDGFA, PDGFRA, PPP5C, PRKCQ, PRKG2, PSPN, PTK2, PTPRA, RANBP9, RAPGEF1, RAPGEF2, RASGEF1A, RASGRF2, RASGRP3, RASGRP4, RCE1, RET, SHC2, SHC3, SOS2, SPHK1, SPTA1, SPTAN1, SPTB, SPTBN1, SPTBN2, SPTBN4, SPTBN5, SYK, TEK, TGFA, TYK2, VAV1, YES1, ZDHHC9.
- KRAS is acted on by [expression control] SRF.
- KRAS is functionally linked, without direction, to [activation, catalysis, inhibition] GAB2.
- KRAS is functionally linked, without direction, to [catalysis, inhibition, same complex, shared input] MARK3.
- KRAS is functionally linked, without direction, to [catalysis, inhibition] ABHD17A, ABHD17B, ABHD17C, FNTA, FNTB, ICMT, LYPLA1.
- KRAS is functionally linked, without direction, to [same complex, same reaction, shared input] PEBP1.
- KRAS is functionally linked, without direction, to [same complex, shared input] ARL2, BCL2L1, DAB2IP, NF1, PDPK1, PIK3CA, PIK3R1, PIK3R2, PRKCZ, RASA2, RASA3, RASA4, RASAL1, RASAL2, RASAL3, SPRED1, SYNGAP1, TIAM1.
- KRAS is functionally linked, without direction, to [same complex] IKZF3.
- KRAS is functionally linked, without direction, to [same reaction] GNA13, IQGAP1, PPP2CA, PPP2R1A, PPP2R2B, PRKCA, PRKCB.
- KRAS is inhibited by (-) [inhibition, same complex, shared input] BRAP, PDE6D.
- KRAS is inhibited by (-) [inhibition] ARHGAP35, DOK2.